MNXR100416: Glucosaminylphosphatidyl inositol acetyltransferase

Reaction: hexadecanoyl-CoA + 6-(alpha-D-glucosaminyl)-1-phosphatidyl-1D-myo-inositol = Glucosaminyl-acylphosphatidylinositol + CoA
Not balanced or not checked.
Compounds:
- hexadecanoyl-CoA (MNXM1106160; chebi:57379), C37H62N7O17P3S, charge -4, SMILES CCCCCCCCCCCCCCCC(=O)SCCNC(=O)CCNC(=O)[C@H](O)C(C)(C)COP(=O)([O-])OP(=O)([O-])OC[C@H]1O[C@@H](N2C=NC3=C2N=CN=C3N)[C@H](O)[C@@H]1OP(=O)([O-])[O-]
- 6-(alpha-D-glucosaminyl)-1-phosphatidyl-1D-myo-inositol (MNXM728331; biggM:gpail_cho)
- Glucosaminyl-acylphosphatidylinositol (MNXM163817; biggM:gacpail_cho)
- CoA (MNXM727276; chebi:57287), C21H32N7O16P3S, charge -4, SMILES CC(C)(COP(=O)([O-])OP(=O)([O-])OC[C@H]1O[C@@H](N2C=NC3=C2N=CN=C3N)[C@H](O)[C@@H]1OP(=O)([O-])[O-])[C@@H](O)C(=O)NCCC(=O)NCCS

The same reaction in each source database:
- BiGG GPIAT_cho (Glucosaminylphosphatidyl inositol acetyltransferase): Coenzyme A + Glucosaminyl-acylphosphatidylinositol = Palmitoyl-CoA (n-C16:0CoA) + 6-(alpha-D-glucosaminyl)-1-phosphatidyl-1D-myo-inositol
